MANBA (Homo sapiens): relations recorded in HumanCyc
Pathway Commons derived these pairs by rule from the database's reactions. Any PMIDs belong to those reactions, and may not test the pair.

MANBA controls consumption of beta-D-mannoside.
MANBA controls production of beta-D-mannose.